mycocyclosin synthase
KEGG ortholog K17483
Symbol: cyp121, CYP121A
EC: 1.14.19.70

Functional classification
* KEGG Orthology (KO) > Brite Hierarchies > Protein families: metabolism > Cytochrome P450
* Enzymes > 1. Oxidoreductases > 1.14  Acting on paired donors, with incorporation or reduction of molecular oxygen > 1.14.19  With oxidation of a pair of donors resulting in the reduction of O2 to two molecules of water > 1.14.19.70  mycocyclosin synthase
* Cytochrome P450 > Cytochrome P450, bacteria type > CYP121 family

Genes in model organisms
* Mycobacterium tuberculosis H37Rv: cyp121

Cross-references
* COG: COG2124

References
* Camus JC et al. Re-annotation of the genome sequence of Mycobacterium tuberculosis H37Rv. Microbiology 148:2967-73 (2002) doi:10.1099/00221287-148-10-2967
* Belin P et al. Identification and structural basis of the reaction catalyzed by CYP121, an essential cytochrome P450 in Mycobacterium tuberculosis. Proc Natl Acad Sci U S A 106:7426-31 (2009) doi:10.1073/pnas.0812191106
